alpha,alpha-trehalose:phosphate alpha-D-glucosyltransferase
KEGG reaction R07265

[Equation]
alpha,alpha-Trehalose + Orthophosphate <=> alpha-D-Glucose + D-Glucose 1-phosphate

[Compounds]
* Orthophosphate (C00009, H3PO4)
* D-Glucose 1-phosphate (C00103, C6H13O9P)
* alpha-D-Glucose (C00267, C6H12O6)
* alpha,alpha-Trehalose (C01083, C12H22O11)

[Substrate-product pairs]
* alpha-D-Glucose / alpha,alpha-Trehalose (RC00049)

[Enzymes]
* alpha,alpha-trehalose phosphorylase (configuration-retaining) (EC 2.4.1.231)

[Cross-references]
* RHEA: 16260
